Reaction: Extracellular lipopolysaccharide group O:57 with a long O antigen polysaccharide [side 1] = Extracellular lipopolysaccharide group O:57 with a long O antigen polysaccharide [side 2]
Mass and charge balanced. Transport between compartments.
Compounds:
- Extracellular lipopolysaccharide group O:57 with a long O antigen polysaccharide (MNXM1092172; biggM:LPS57__L)

The same reaction in each source database:
- BiGG: Extracellular lipopolysaccharide group O:57 with a long O antigen polysaccharide [model boundary] = Extracellular lipopolysaccharide group O:57 with a long O antigen polysaccharide [extracellular]
- BiGG: Extracellular lipopolysaccharide group O:57 with a long O antigen polysaccharide [extracellular] = Extracellular lipopolysaccharide group O:57 with a long O antigen polysaccharide [periplasm]

Names: Lipopolysaccharide with a long O-antigenconsisting of 15 repeat unitsgroup O:57 export; Lipopolysaccharide with long O-antigen consisting of 25 repeat units group O:57 lpt translocase via ATP binding cassette

Source identifiers: BiGG EX_LPS57__L_e, BiGG LPS57TL
MetaNetX MNXR156552
